Reaction: urate (MNXM1105965) = 6,8-dihydroxypurine (MNXM740538) + H2O (WATER)
Not balanced or not checked.

The same reaction in each source database:
- ModelSEED: H2O + 6,8-dihydroxypurine = 4 H+ + Urate

Names: RXN-8752.c; RXN-8752; rxn1376_r; rxn1376_p; rxn1376_m; rxn1376_g; rxn1376_v

Source identifiers: ModelSEED rxn25125, ModelSEED rxn32787, ModelSEED rxn32789, ModelSEED rxn32790, ModelSEED rxn32791, ModelSEED rxn32795
MetaNetX MNXR177306
